methional
Mus musculus, Comparative Toxicogenomics Database, MeSH C008390

Interactions in context:
- BCL2 protein affects the susceptibility to methional (PMID 8611183)
